L-glutamate biosynthesis IV

Organism: Saccharomyces cerevisiae S288C
Source: YeastPathways SGD 22.5

Reaction steps:
1. L-glutamine + 2-oxoglutarate + NADH + H+ => NAD+ + 2 L-glutamate (EC 1.4.1.14; GLUTAMATE-SYNTHASE-NADH-RXN)
   enzyme: glutamate synthase, encoded by GLT1 (YDL171C); Km NADH 3.8 µM, 2-oxoglutarate 104 µM, L-glutamine 294 µM; evidence: experimental, PMID 7836314. Note: Glutamate synthase (NADH), also known as NADH-GOGAT (glutamine: α-oxoglutarate aminotransferase) catalyzes the reductive transfer of the amido group of glutamine to α-oxoglutarate (α-ketoglutarate), forming two molecules of glutamate..

Genes (1): GLT1

Identifier: GLUGLNSYN-PWY
Synonyms: L-glutamate biosynthesis from L-glutamine
Pathway class: L-glutamate Biosynthesis
Part of: superpathway of glutamate biosynthesis
Linked pathways: 2-oxoglutarate -> TCA cycle, aerobic respiration; L-glutamine -> L-glutamine biosynthesis I
Evidence: author statement

Summary:
Yeast cells contain 3 pathways for the synthesis of glutamate. Two pathways are mediated by two isoforms of glutamate dehydrogenase, encoded by GDH1 and GDH3 [PMID 2989290][PMID 9287019]. The third pathway is driven by the combined activities of glutamine synthetase and glutamate synthase, encoded by GLN1 and GLT1, respectively [PMID 2570348][PMID 8923741]. Gln1p catalyzes amination of glutamate to form glutamine; Glt1p then transfers the amide group of glutamine to 2-oxoglutarate, generating two molecules of glutamate. Glutamate synthase, also referred to as GOGAT, is a trimer of three Glt1p subunits. Expression of the GLT1 gene is modulated by glutamate-mediated repression and by Gln3p/Gcn4p-mediated activation, depending upon the availability of nitrogen and glutamate in the medium. In amino acid starvation conditions, GLT1 expression is activated to a moderate degree by Gcn4p [PMID 9657994].
